# TBX6 (T-box transcription factor 6)

Organism: Homo sapiens
Source: CollecTRI
Content: signed transcription factor to target gene interactions collected from curated and text-mined resources

Activated targets (4):
- DLL1 (delta like canonical Notch ligand 1): ExTRI, GEREDB, NTNU curated; PMID 12620991, 15545628, 15986483, 17584735
- FGF8 (fibroblast growth factor 8): ExTRI, GEREDB; PMID 20083100
- HES7 (hes family bHLH transcription factor 7): ExTRI, NTNU curated, Pavlidis2021; PMID 23326414
- MESP2 (mesoderm posterior bHLH transcription factor 2): ExTRI, GEREDB; PMID 16505380, 18849530, 20346937

Targets with no sign in the literature, counted as activated by default (7):
- CD44 (CD44 molecule (IN blood group)): ExTRI; PMID 15882420
- CDKN1B (cyclin dependent kinase inhibitor 1B): ExTRI; PMID 21605164
- DCSTAMP (dendrocyte expressed seven transmembrane protein): ExTRI; PMID 23629863
- MSGN1 (mesogenin 1): ExTRI; PMID 17668009
- SERPINB5 (serpin family B member 5): ExTRI; PMID 22857708
- TBX6 (T-box transcription factor 6): ExTRI; PMID 12826660
- WNT3A (Wnt family member 3A): ExTRI; PMID 21331042
